Heme O biosynthesis in Paramagnetospirillum magneticum (strain ATCC 700264 / AMB-1) (Magnetospirillum magneticum)

Class: Porphyrin-containing compound metabolism

Sub-pathway: heme O from protoheme
Step 1 of 1: Protoheme IX farnesyltransferase 1, gene ctaB1 (amb0740), UniProt Q2W9D1, EC 2.5.1.141
  heme b + (2E,6E)-farnesyl diphosphate + H2O = Fe(II)-heme o + diphosphate [RHEA:28070]
  Location: Cell inner membrane; Multi-pass membrane protein
  Evidence for the pathway: by sequence model
Step 1 of 1: Protoheme IX farnesyltransferase 2, gene ctaB2 (amb2223), UniProt Q2W548, EC 2.5.1.141
  heme b + (2E,6E)-farnesyl diphosphate + H2O = Fe(II)-heme o + diphosphate [RHEA:28070]
  Location: Cell inner membrane; Multi-pass membrane protein
  Function: Converts heme B (protoheme IX) to heme O by substitution of the vinyl group on carbon 2 of heme B porphyrin ring with a hydroxyethyl farnesyl side group.
  Evidence for the pathway: by sequence model
